NOD1: innate immunity interactions
Curated in InnateDB. Organism: Homo sapiens.

NOD1 physically associates with RIPK2 (physical association). coimmunoprecipitation, epithelial cell, embryonic kidney cell line, PMID 24958724